Pathway figure: Proposed mechanism of arundic acid-induced EAAT1 expression
Paper: Arundic acid increases expression and function of astrocytic glutamate transporter EAAT1 via the ERK, Akt and NF-κB pathways. Pratap Karki, et al. Mol Neurobiol. ;55(6):5031-5046. PMC5964991, Fig. 11

Caption: Proposed mechanism of arundic acid-induced EAAT1 expression. Arundic acid activates intracellular signaling proteins, ERK and Akt, as well as the NF-κB pathway, leading to nuclear translocation of NF-κB. In the nucleus, NF-κB binds to both consensus sites (-116 and -538) on the EAAT1 promoter, leading to the increased expression of EAAT1. Arundic acid also blocks Mn-induced repression of EAAT1 by inhibiting Mn-induced YY1 expression.
